kaempferol
Canis lupus familiaris, Comparative Toxicogenomics Database, MeSH C006552

Kaempferol results in decreased activity of protein:
- DHRS4 (PMID 17827741)

Interactions in context:
- kaempferol inhibits the reaction [ABCB1 protein results in increased secretion of Ritonavir] (PMID 15266218)
